yciA, acyl-CoA esterase (Escherichia coli K-12)
===============================================

Lipid-related gene in the LIPID MAPS Proteome Database (LMP007773). Gene ID 946634. UniProt P0A8Z0.

Synonyms: ECK1247; JW1245
Summary: YciA is a member of the hotdog superfamily. [More information is available at EcoGene: EG11121]. YciA is an acyl-CoA thioesterase with broad substrate specificity . [More information is available at EcoCyc: EG11121].
KEGG pathways: Biosynthesis of unsaturated fatty acids
GO function: acyl-CoA hydrolase activity (IDA)
GO process: metabolic process (IDA)
Domains: HotDog domain; Thioesterase superfamily